De Novo Sequencing and Transcriptome Analysis of Wolfiporia cocos to Reveal Genes Related to Biosynthesis of Triterpenoids
De Novo Sequencing and Transcriptome Analysis of Wolfiporia cocos to Reveal Genes Related to Biosynthesis of Triterpenoids. Shaohua Shu, et al. PLoS One. 2013;8(8):e71350. PMC3743799, Figure 7

. Proposed biosynthetic pathway for triterpene backbone in W. cocos.
